A biosynthetic gene cluster
Organism: Cladonia uncialis (NCBI taxon 174080)
Biosynthetic class: PKS
Locus: KT363732.1
Annotation: completeness unknown, quality questionable, entry retired (Reference sequence contains only a single gene).

References: PMID 5646

This cluster makes usnic acid (MIBiG BGC0001309).

Compounds
usnic acid: C18H16O7, 344.0896 Da; SMILES CC1=C(C(=C2C(=C1O)C3(C(=CC(=O)C(C3=O)C(=O)C)O2)C)C(=O)C)O